PROTEIN_TYROSINE_PHOSPHATASE_(PTP)_FAMILY_ATDSPS
Arabidopsis thaliana, PlantGSEA

Protein tyrosine phosphatase (PTP) family ,AtDSPs

Collection: other

Genes (12):
LSF2, PFA-DSP4, PFA-DSP3, AT2G35680, MKP1, PFA-DSP1, PFA-DSP2, AT5G56610, LSF1, PFA-DSP5, IBR5, SEX4
